# SMN containing complex

Organism: Homo sapiens
Source: CORUM
Cell line: HeLa S3 cells
Purification: coimmunoprecipitation
Reference: PMID 11522829

Evidence suggests a role for SMN containing complex in spliceosome assembly.

Subunits (8):
- GEMIN2 (gem nuclear organelle associated protein 2): Gem-associated protein 2
- GEMIN4 (gem nuclear organelle associated protein 4): Gem-associated protein 4
- LGALS1 (galectin 1): Galectin-1
- LGALS3 (galectin 3): Galectin-3
- SMN1 (survival of motor neuron 1, telomeric): Survival motor neuron protein
- SNRPD1 (small nuclear ribonucleoprotein D1 polypeptide): Small nuclear ribonucleoprotein Sm D1
- SNRPD2 (small nuclear ribonucleoprotein D2 polypeptide): Small nuclear ribonucleoprotein Sm D2
- SNRPD3 (small nuclear ribonucleoprotein D3 polypeptide): Small nuclear ribonucleoprotein Sm D3

Functions: RNA binding; nucleus; RNA splicing; RNA biosynthetic process; protein-containing complex assembly
Disease: Spinal muscular atrophy (SMA), (PMID:10601333)
